Organism: Brucella suis biovar 1 (strain 1330)

Sub-pathway: L-isoleucine from 2-oxobutanoate
Step 2 of 4: Ketol-acid reductoisomerase (NADP(+)), gene ilvC (BR1380), UniProt Q8FZU1, EC 1.1.1.86
  (2R)-2,3-dihydroxy-3-methylbutanoate + NADP(+) = (2S)-2-acetolactate + NADPH + H(+) [RHEA:22068]
  (2R,3R)-2,3-dihydroxy-3-methylpentanoate + NADP(+) = (S)-2-ethyl-2-hydroxy-3-oxobutanoate + NADPH + H(+) [RHEA:13493]
  Cofactors: Mg(2+)
  Function: Involved in the biosynthesis of branched-chain amino acids (BCAA). Catalyzes an alkyl-migration followed by a ketol-acid reduction of (S)-2-acetolactate (S2AL) to yield (R)-2,3-dihydroxy-isovalerate. In the isomerase reaction, S2AL is rearranged via a Mg-dependent methyl migration to produce 3-hydroxy-3-methyl-2-ketobutyrate (HMKB). In the reductase reaction, this 2-ketoacid undergoes a metal-dependent reduction by NADPH to yield (R)-2,3-dihydroxy-isovalerate.
  Evidence for the pathway: by sequence model
Step 3 of 4: Dihydroxy-acid dehydratase, gene ilvD (BR0099), UniProt Q8G353, EC 4.2.1.9
  (2R)-2,3-dihydroxy-3-methylbutanoate => 3-methyl-2-oxobutanoate + H2O [RHEA:24809]
  (2R,3R)-2,3-dihydroxy-3-methylpentanoate => (S)-3-methyl-2-oxopentanoate + H2O [RHEA:27694]
  Cofactors: [2Fe-2S] cluster, Mg(2+)
  Function: Functions in the biosynthesis of branched-chain amino acids. Catalyzes the dehydration of (2R,3R)-2,3-dihydroxy-3-methylpentanoate (2,3-dihydroxy-3-methylvalerate) into 2-oxo-3-methylpentanoate (2-oxo-3-methylvalerate) and of (2R)-2,3-dihydroxy-3-methylbutanoate (2,3-dihydroxyisovalerate) into 2-oxo-3-methylbutanoate (2-oxoisovalerate), the penultimate precursor to L-isoleucine and L-valine, respectively.
  Evidence for the pathway: by sequence model

Pathway: L-isoleucine biosynthesis (amino-acid biosynthesis) in Brucella suis biovar 1 (strain 1330).
